Reactions of EC class 2.7.10 outside named pathways (BKMS-react)

- receptor protein-tyrosine kinase (EC 2.7.10.1); non-specific protein-tyrosine kinase (EC 2.7.10.2); bacterial tyrosine kinase (EC 2.7.10.3): ATP + protein tyrosine = ADP + protein tyrosine phosphate
   note: natural substrates
   ids: KEGG R02584; MetaCyc 2.7.10.1-RXN; SABIO-RK 2490; BRENDA BR44293,BR48589,BS398745
- receptor protein-tyrosine kinase (EC 2.7.10.1); non-specific protein-tyrosine kinase (EC 2.7.10.2): ATP + a protein = ADP + a phosphoprotein
   note: general reaction; natural substrates
   ids: KEGG R00162; SABIO-RK 392; BRENDA BS323335,BS323385
- non-specific protein-tyrosine kinase (EC 2.7.10.2): ATP + Src family kinase = ADP + phospho-L-tyrosinyl Src family kinase
   note: natural substrates
   ids: BRENDA BS386366
- receptor protein-tyrosine kinase (EC 2.7.10.1): ATP + phospholipase C gamma = ADP + phosphorylated phospholipase C gamma
   note: natural substrates
   ids: BRENDA BS323294
- non-specific protein-tyrosine kinase (EC 2.7.10.2): ATP + Src protein = ADP + Src protein phosphate
   note: natural substrates
   ids: BRENDA BS370396
- non-specific protein-tyrosine kinase (EC 2.7.10.2): ATP + cdc2 = ADP + phosphorylated cdc2
   note: natural substrates
   ids: BRENDA BS323374
- non-specific protein-tyrosine kinase (EC 2.7.10.2): ATP + cyclin-associated cyclin-dependent kinase = ADP + phosphorylated cyclin-associated cyclin-dependent kinase
   note: natural substrates
   ids: BRENDA BS353170
- non-specific protein-tyrosine kinase (EC 2.7.10.2): ATP + p34cdc2 = ADP + phosphorylated p34cdc2
   note: natural substrates
   ids: BRENDA BS353172
- receptor protein-tyrosine kinase (EC 2.7.10.1): ATP + G protein-coupled receptor kinase-2 = ADP + phosphorylated G protein-coupled receptor kinase-2
   note: natural substrates
   ids: BRENDA BS378511
- non-specific protein-tyrosine kinase (EC 2.7.10.2): ATP + IkappaBalpha-L-tyrosine = ADP + IkappaBalpha-L-tyrosine phosphate
   note: natural substrates
   ids: BRENDA BS378524
- non-specific protein-tyrosine kinase (EC 2.7.10.2): ATP + p32-L-tyrosine = ADP + p32-L-tyrosine phosphate
   note: natural substrates
   ids: BRENDA BS378557
- non-specific protein-tyrosine kinase (EC 2.7.10.2): ATP + [aryl hydrocarbon receptor]-L-tyrosine = ADP + [aryl hydrocarbon receptor]-L-tyrosine phosphate
   note: natural substrates
   ids: BRENDA BS378607
- non-specific protein-tyrosine kinase (EC 2.7.10.2): ATP + [c-Cbl]-L-tyrosine = ADP + [c-Cbl]-L-tyrosine phosphate
   note: natural substrates
   ids: BRENDA BS378608
- non-specific protein-tyrosine kinase (EC 2.7.10.2): ATP + [disabled-1 adaptor protein]-L-tyrosine = ADP + [disabled-1 adaptor protein]-L-tyrosine phosphate
   note: natural substrates
   ids: BRENDA BS378609
- receptor protein-tyrosine kinase (EC 2.7.10.1): ATP + [endothelial growth-factor]-L-tyrosine = ADP + [endothelial growth-factor]-L-tyrosine phosphate
   note: natural substrates
   ids: BRENDA BS378612
- non-specific protein-tyrosine kinase (EC 2.7.10.2): ATP + [FAK]-L-tyrosine = ADP + [FAK]-L-tyrosine phosphate
   note: natural substrates
   ids: BRENDA BS378613
- non-specific protein-tyrosine kinase (EC 2.7.10.2): ATP + [fibroblast growth factor receptor FGFR2]-L-tyrosine = ADP + [fibroblast growth factor receptor FGFR2]-L-tyrosine phosphate
   note: natural substrates
   ids: BRENDA BS378615
- non-specific protein-tyrosine kinase (EC 2.7.10.2): ATP + [fibroblast growth factor receptor FGFR3]-L-tyrosine = ADP + [fibroblast growth factor receptor FGFR3]-L-tyrosine phosphate
   note: natural substrates
   ids: BRENDA BS378616
- non-specific protein-tyrosine kinase (EC 2.7.10.2): ATP + [P-110]-L-tyrosine = ADP + [P-110]-L-tyrosine phosphate
   note: natural substrates
   ids: BRENDA BS378633
- non-specific protein-tyrosine kinase (EC 2.7.10.2): ATP + [Src-family protein tyrosine kinase]-L-tyrosine = ADP + [Src-family protein tyrosine kinase]-L-tyrosine phosphate
   note: natural substrates
   ids: BRENDA BS378635
- non-specific protein-tyrosine kinase (EC 2.7.10.2): ATP + [Stat5B]-L-tyrosine = ADP + [Stat5B]-L-tyrosine phosphate
   note: natural substrates
   ids: BRENDA BS378636
- non-specific protein-tyrosine kinase (EC 2.7.10.2): ATP + [transmembrane adaptor protein LAT]-L-tyrosine = ADP + [transmembrane adaptor protein LAT]-L-tyrosine phosphate
   note: natural substrates
   ids: BRENDA BS378639
- receptor protein-tyrosine kinase (EC 2.7.10.1): ATP + [vascular endothelial growth-factor-1]-L-tyrosine = ADP + [vascular endothelial growth-factor-1]-L-tyrosine phosphate
   note: natural substrates
   ids: BRENDA BS378641
- non-specific protein-tyrosine kinase (EC 2.7.10.2): ATP + [ZAP-70]-L-tyrosine = ADP + [ZAP-70]-L-tyrosine phosphate
   note: natural substrates
   ids: BRENDA BS378642
- non-specific protein-tyrosine kinase (EC 2.7.10.2): p130Cas + ATP = phospho-tyrosinyl p130Cas + ADP
   note: natural substrates
   ids: BRENDA BS386644
- non-specific protein-tyrosine kinase (EC 2.7.10.2): paxillin + ATP = phospho-tyrosinyl paxillin + ADP
   note: natural substrates
   ids: BRENDA BS386652
- non-specific protein-tyrosine kinase (EC 2.7.10.2): STAT transcription activator protein + ATP = phosphorylated STAT transcription activator protein + ADP
   note: natural substrates
   ids: BRENDA BS386696
- non-specific protein-tyrosine kinase (EC 2.7.10.2): Wiskott-Aldrich syndrome protein + ATP = phospho-tyrosinyl Wiskott-Aldrich syndrome protein + ADP
   note: natural substrates
   ids: BRENDA BS386764
- non-specific protein-tyrosine kinase (EC 2.7.10.2): ATP + Akt tyrosine kinase = ADP + phosphotyrosinyl-Akt
   note: natural substrates
   ids: BRENDA BS386249
- non-specific protein-tyrosine kinase (EC 2.7.10.2): ATP + Bad protein = ADP + phosphotyrosinyl Bad protein
   note: natural substrates
   ids: BRENDA BS386256
- non-specific protein-tyrosine kinase (EC 2.7.10.2): ATP + beta-catenin = ADP + phospho-tyrosinyl-beta-catenin
   note: natural substrates
   ids: BRENDA BS386260
- non-specific protein-tyrosine kinase (EC 2.7.10.2): ATP + Cas protein = ADP + phospho-tyrosinyl-Cas protein
   note: natural substrates
   ids: BRENDA BS386266
- non-specific protein-tyrosine kinase (EC 2.7.10.2): ATP + cortactin = ADP + phospho-tyrosinyl-cortactin
   note: natural substrates
   ids: BRENDA BS386270
- non-specific protein-tyrosine kinase (EC 2.7.10.2): ATP + epidermal growth factor receptor = ADP + phospho-L-tyrosinyl-epidermal growth factor receptor
   note: natural substrates
   ids: BRENDA BS386276
- non-specific protein-tyrosine kinase (EC 2.7.10.2): ATP + ezrin = ADP + phospho-tyrosinyl-ezrin
   note: natural substrates
   ids: BRENDA BS386278
- non-specific protein-tyrosine kinase (EC 2.7.10.2): ATP + FAK = ADP + phospho-tyrosinyl-FAK
   note: natural substrates
   ids: BRENDA BS386280
- non-specific protein-tyrosine kinase (EC 2.7.10.2): ATP + glycogen synthase kinase 3beta = ADP + phosphotyrosinyl glycogen synthase kinase 3beta
   note: natural substrates
   ids: BRENDA BS386287
- non-specific protein-tyrosine kinase (EC 2.7.10.2): ATP + NaV1.2 channel = ADP + phospho-L-tyrosinyl-NaV1.2 channel
   note: natural substrates
   ids: BRENDA BS386315
- non-specific protein-tyrosine kinase (EC 2.7.10.2): ATP + p120 protein = ADP + phospho-tyrosinyl-p120 protein
   note: natural substrates
   ids: BRENDA BS386322
- non-specific protein-tyrosine kinase (EC 2.7.10.2): ATP + p190 GTPase = ADP + phospho-tyrosinyl-p190 GTPase
   note: natural substrates
   ids: BRENDA BS386323
- non-specific protein-tyrosine kinase (EC 2.7.10.2): ATP + PAK1 = ADP + phospho-L-tyrosinyl-PAK1
   note: natural substrates
   ids: BRENDA BS386326
- non-specific protein-tyrosine kinase (EC 2.7.10.2): ATP + paxillin = ADP + phospho-tyrosinyl-Shc paxillin
   note: natural substrates
   ids: BRENDA BS386328
- non-specific protein-tyrosine kinase (EC 2.7.10.2): ATP + PIKE-A = ADP + phosphotyrosinyl-PIKE-A
   note: natural substrates
   ids: BRENDA BS386334
- non-specific protein-tyrosine kinase (EC 2.7.10.2): ATP + plakoglobin = ADP + phospho-tyrosinyl-plakoglobin
   note: natural substrates
   ids: BRENDA BS386335
- non-specific protein-tyrosine kinase (EC 2.7.10.2): ATP + protein tyrosine kinase Yes = ADP + phospho-L-tyrosinyl Yes
   note: natural substrates
   ids: BRENDA BS386353
- non-specific protein-tyrosine kinase (EC 2.7.10.2): ATP + Rho protein = ADP + phospho-tyrosinyl-Rho protein
   note: natural substrates
   ids: BRENDA BS386356
- non-specific protein-tyrosine kinase (EC 2.7.10.2): ATP + Shc protein = ADP + phospho-tyrosinyl-Shc protein
   note: natural substrates
   ids: BRENDA BS386360
- non-specific protein-tyrosine kinase (EC 2.7.10.2): ATP + STAT3 = ADP + phospho-tyrosinyl-STAT3
   note: natural substrates
   ids: BRENDA BS386368
- non-specific protein-tyrosine kinase (EC 2.7.10.2): ATP + Tc10/Cdc42 GTPase-activating protein = ADP + phospho-L-tyrosinyl-Tc10/Cdc42 GTPase-activating protein
   note: natural substrates
   ids: BRENDA BS386370
- non-specific protein-tyrosine kinase (EC 2.7.10.2): ATP + [Sam68]-L-tyrosine = ADP + [Sam68]-L-tyrosine phosphate
   note: natural substrates
   ids: BRENDA BS400005
- receptor protein-tyrosine kinase (EC 2.7.10.1): ATP + cortactin-L-tyrosine = ADP + cortactin-L-tyrosine phosphate
   note: natural substrates
   ids: BRENDA BS407130
- receptor protein-tyrosine kinase (EC 2.7.10.1): ATP + p130Cas-L-tyrosine = ADP + p130Cas-L-tyrosine phosphate
   note: natural substrates
   ids: BRENDA BS407154
- receptor protein-tyrosine kinase (EC 2.7.10.1): ATP + paxillin-L-tyrosine = ADP + paxillin-L-tyrosine phosphate
   note: natural substrates
   ids: BRENDA BS407156
- receptor protein-tyrosine kinase (EC 2.7.10.1): ATP + phospholipase C gamma-L-tyrosine = ADP + phospholipase C gamma-L-tyrosine phosphate
   note: natural substrates
   ids: BRENDA BS407157
- receptor protein-tyrosine kinase (EC 2.7.10.1): ATP + [beta-catenin]-Tyr142 = ADP + [beta-catenin]-Tyr142 phosphate
   note: natural substrates
   ids: BRENDA BS421896
- non-specific protein-tyrosine kinase (EC 2.7.10.2): ATP + [estrogen receptor alpha]-L-tyrosine = ADP + [estrogen receptor alpha]-L-tyrosine phosphate
   note: natural substrates, protein
   ids: BRENDA BS421898
- non-specific protein-tyrosine kinase (EC 2.7.10.2): ATP + [parkin]-Tyr143 = ADP + [parkin]-phospho-Tyr143
   note: natural substrates
   ids: BRENDA BS421906
- non-specific protein-tyrosine kinase (EC 2.7.10.2): ATP + [protein kinase C zeta]-L-tyrosine = ADP + [protein kinase C zeta]-L-tyrosine phosphate
   note: natural substrates
   ids: BRENDA BS421907
- non-specific protein-tyrosine kinase (EC 2.7.10.2): ATP + a [homeodomain-interacting protein kinase 2]-L-tyrosine = ADP + a [homeodomain-interacting protein kinase 2]-L-tyrosine phosphate
   note: natural substrates, generic
   ids: BRENDA BS436308
- receptor protein-tyrosine kinase (EC 2.7.10.1): ATP + a [macrophage-stimulating protein]-L-tyrosine = ADP + a [macrophage-stimulating protein]-L-tyrosine phosphate
   note: natural substrates, generic
   ids: BRENDA BS436309
- non-specific protein-tyrosine kinase (EC 2.7.10.2): ATP + [androgen receptor]-L-tyrosine = ADP + [androgen receptor]-L-tyrosine phosphate
   note: natural substrates
   ids: BRENDA BS436392
- non-specific protein-tyrosine kinase (EC 2.7.10.2): ATP + [kinase Btk29]-L-tyrosine = ADP + [kinase Btk29]-L-tyrosine phosphate
   note: natural substrates
   ids: BRENDA BS436399
- non-specific protein-tyrosine kinase (EC 2.7.10.2): ATP + [p110 catalytic subunit of PI 3-kinase]-L-tyrosine = ADP + [p110 catalytic subunit of PI 3-kinase]-L-tyrosine phosphate
   note: natural substrates
   ids: BRENDA BS436402
- non-specific protein-tyrosine kinase (EC 2.7.10.2): ATP + [p21Cip1]-L-tyrosine = ADP + [p21Cip1]-L-tyrosine phosphate
   note: natural substrates
   ids: BRENDA BS436403
- non-specific protein-tyrosine kinase (EC 2.7.10.2): ATP + [p27Kip1]-L-tyrosine = ADP + [p27Kip1]-L-tyrosine phosphate
   note: natural substrates
   ids: BRENDA BS436404
- non-specific protein-tyrosine kinase (EC 2.7.10.2): ATP + [p57Kip2]-L-tyrosine = ADP + [p57Kip2]-L-tyrosine phosphate
   note: natural substrates
   ids: BRENDA BS436405
- non-specific protein-tyrosine kinase (EC 2.7.10.2): ATP + [ring canal protein]-L-tyrosine = ADP + [ring canal protein]-L-tyrosine phosphate
   note: natural substrates
   ids: BRENDA BS436408
- non-specific protein-tyrosine kinase (EC 2.7.10.2): ATP + [Runx1]-L-tyrosine = ADP + [Runx1]-L-tyrosine phosphate
   note: natural substrates
   ids: BRENDA BS458583
- non-specific protein-tyrosine kinase (EC 2.7.10.2): gelsolin + ATP = phospho-tyrosinyl gelsolin + ADP
   note: natural substrates, generic
   ids: BRENDA BS386476
- non-specific protein-tyrosine kinase (EC 2.7.10.2): ATP + Abl = ADP + phospho-L-tyrosinyl-Abl
   note: natural substrates, generic
   ids: BRENDA BS386246